A compound

Properties:
* Formula: C20H34O
* Exact mass: 290.2610
* Mol weight: 290.48

Reactions:
* 9alpha-Copalyl diphosphate + H2O <=> this compound + Diphosphate (R06313, EC 4.2.3.42)
* this compound <=> Aphidicolin (R06316)

Pathways:
* Diterpenoid biosynthesis (map00904)
* Biosynthesis of secondary metabolites (map01110)

Classification:
* Lipids > PR  Prenol lipids > PR01 Isoprenoids > PR0104 C20 isoprenoids (diterpenes) > PR010416 Aphidicolane diterpenoids
* Phytochemical compounds > Terpenoids > Diterpenoids (C20) > Aphidicolane

The compound described above: Aphidicolan-16beta-ol
KEGG compound C11890

Cross-references:
* CAS: 101143-85-5
* PubChem: 14052
* LIPIDMAPS: LMPR0104160002
